TRNA-queuosine biosynthesis in Helicobacter acinonychis (strain Sheeba)

Class: tRNA modification

Member: S-adenosylmethionine:tRNA ribosyltransferase-isomerase, gene queA (Hac_1173), UniProt Q17WP4, EC 2.4.99.17
  7-aminomethyl-7-carbaguanosine(34) in tRNA + S-adenosyl-L-methionine = epoxyqueuosine(34) in tRNA + adenine + L-methionine + 2 H(+) [RHEA:32155]
  Location: Cytoplasm
  Function: Transfers and isomerizes the ribose moiety from AdoMet to the 7-aminomethyl group of 7-deazaguanine (preQ1-tRNA) to give epoxyqueuosine (oQ-tRNA).
  Evidence for the pathway: by sequence model
Member: NADPH-dependent 7-cyano-7-deazaguanine reductase, gene queF (Hac_0024), UniProt Q17ZN4, EC 1.7.1.13
  7-aminomethyl-7-carbaguanine + 2 NADP(+) = 7-cyano-7-carbaguanine + 2 NADPH + 3 H(+) [RHEA:13409]
  Location: Cytoplasm
  Function: Catalyzes the NADPH-dependent reduction of 7-cyano-7-deazaguanine (preQ0) to 7-aminomethyl-7-deazaguanine (preQ1).
  Evidence for the pathway: by sequence model
Member: Queuine tRNA-ribosyltransferase, gene tgt (Hac_0541), UniProt Q17YB5, EC 2.4.2.29
  7-aminomethyl-7-carbaguanine + guanosine(34) in tRNA = 7-aminomethyl-7-carbaguanosine(34) in tRNA + guanine [RHEA:24104]
  Cofactors: Zn(2+)
  Evidence for the pathway: by sequence model
